Organism: Homo sapiens

Receptors in cell-cell communication lists:
DRD1 (Dopamine receptor D1): listed by CellPhoneDB v5; Signaling by Serotonin/Dopamine; ligand-receptor
DRD2 (Dopamine receptor D2): listed by CellPhoneDB v5; Signaling by Serotonin/Dopamine; ligand-receptor
DRD3 (Dopamine receptor D3): listed by CellPhoneDB v5; Signaling by Serotonin/Dopamine; ligand-receptor
DRD4 (Dopamine receptor D4): listed by CellPhoneDB v5; Signaling by Serotonin/Dopamine; ligand-receptor
DRD5 (Dopamine receptor D5): listed by CellPhoneDB v5; Signaling by Serotonin/Dopamine; ligand-receptor

Ligand: Dopamine (made or released through DDC+SLC6A3)